Regulated operon: pucABCDE
Species: Bacillus subtilis 168
Database: DBTBS 4.1

Genes; Synonyms; Direction; Genome position; function, COG ID and conserved groups, where given
pucA; yurF; -; 3339945..3340937; COG1975O
pucB; yurE; -; 3339331..3339948; COG2068R
pucC; yurD; -; 3338501..3339334; COG1319C
pucD; yurC; -; 3336263..3338500; COG1529C
pucE; yurB; -; 3335751..3336272; COG2080C
Operon evidence: Northern blotting (5.3 kb transcript)
Reference: Yoshida K, et al. (2003)
Comments:
Binding factor
Regulation; Location; Absolute position; Binding seq.(cis-element); Experimental evidence
PucR; Negative; ND; ND; ND
Beier L, et al. (2001): DB
SigA; Promoter; -40:+7; 3341052..3341098; CTTCGTTTGACTCTTTTTACAAATCCTCTTTCTATGTGTTTCATTTT
Beier L, et al. (2002): PE HM
Terminator sequence; Absolute position; Position from stop codon; Free energy [kcal/mol]
Downstream of
CGGGAGTCCGGCTTTTAAAAGCCGGACTTTTTTAGCCTCAGT >>>>>>>>> <<<<<<<<<
pucE
